The Glycan Synthase, Fks1 (Fks1) Family (TC 9.B.119)
====================================================

Transporter Classification Database family. Class 9: Incompletely Characterized Transport Systems; subclass 9.B: Putative transport proteins.

Fks1, with orthologs in nearly all fungi as well as plants and many protists, plays a central role in fungal cell wall formation as the putative catalytic component of β-1,3-glucan synthase. It is also the target for an important new antifungal group, the echinocandins, as evidenced by the localization of resistance-conferring mutations to Fks1 hotspots 1, 2 and 3 (residues 635-649, 1354-1361, and 690-700, respectively). Johnson and Edlind (2012) used HA-Suc2-His4C fusions to C-terminally truncated Saccharomyces cerevisiae Fks1 to experimentally define its topology, and site-directed mutagenesis to test function of selected residues. Of the 15 to 18 TMSs predicted for Fks1 from evolutionarily diverse fungi, 13 were experimentally confirmed. The N-terminus (residues 1-445) is cytosolic and the C-terminus (residues 1823-1876) external; both are essential to Fks1 function. The cytosolic central domain (residues 715-1294) includes homology to glycosyltransferases, and residues potentially involved in substrate UDP-glucose binding and catalysis are essential. All three hotspots are external, with hotspot 1 adjacent to and hotspot 3 largely embedded within the outer leaflet of the membrane. This topology suggests a model in which echinocandins interact through their lipid tails with hotspot 3 and through their cyclic peptides with hotspots 1 and 2 (Johnson and Edlind, 2012). A transport function is possible but not identified.